Candidate Homo sapiens genes, from OCR of the figure and alias matching: KRAS, ANGPTL4, CXCR4

Caption: In homeostasis, TGF-β signals regulate key processes in multiple tissues including their growth, regeneration and identity. In the immune system, TGF-β instructs tolerance and suppresses inflammation. This function is particularly relevant in the gastrointestinal tract. Center. Genetic alterations can modify the output of TGF-β signals in tumor initiating cells. During the initial stages of carcinogenesis, TGF-β operates as main tumor suppressor by imposing cytostatic and apoptotic programs in tumor cells. A proinflammatory environment fosters the onset of cancer. Loss of TGF-β signals in the microenvironment contributes to exacerbate inflammation in this context. Secretion of pro-survival factors and cytokines by stromal and immune cells pushes continuous regeneration in a harsh inflammatory environment, which eventually leads to the onset of cancer. Right. During tumor progression, selective pressure promotes loss of the cytostatic and tumor suppressor function of TGF-beta in cancer cells. In general, this process occurs via two distinct mechanisms. Acquisition of loss of function mutations in TGF-beta pathway components renders tumor cells resistant to TGF-β thus enabling growth in a TGF-β-rich environment present in many advanced cancers. Alternatively, TGF-beta signals are reinterpreted in cancer cells to instruct tumor-promoting functions such as the ability to migrate and colonize foreign organs. In the TME of several prevalent tumor types, TGF-β operates as central mechanism of immune evasion.
Paper: Transforming Grown Factor-β Signaling in Immunity and Cancer. Eduard Batlle, et al. Immunity. ;50(4):924-940. PMC7507121, F3
Pathway figure: Tumor suppressor and promoting functions of TGFB signaling
